STK11: innate immunity interactions
Curated in InnateDB. Organism: Homo sapiens.

STAT3 interacts with STK11 (physical association; STK11 dna). chromatin immunoprecipitation assay, epithelial cell, breast adenocarcinoma cell line, PMID 24913037
STAT5A interacts with STK11 (physical association; STK11 dna). chromatin immunoprecipitation assay, epithelial cell, breast adenocarcinoma cell line, PMID 24913037